Curated chemical-gene interactions, Comparative Toxicogenomics Database
Organism: Mus musculus

The compound results in decreased activity of protein:
- Dhcr7 (PMID 29698737)

Effects on cell and tissue processes:
- the compound metabolite results in decreased cholesterol biosynthetic process, in Neural Stem Cells, Cell Line, Tumor (PMID 29698737)
- [the compound metabolite results in decreased cholesterol biosynthetic process] which results in increased abundance of 7-dehydrocholesterol, in Neural Stem Cells, Cell Line, Tumor (PMID 29698737)
- the compound results in decreased cholesterol biosynthetic process, in Neural Stem Cells, Cell Line, Tumor (PMID 29698737)
- the compound results in decreased cholesterol biosynthetic process, in Serum (PMID 29698737)
- the compound results in decreased cholesterol biosynthetic process, in Cerebral Cortex (PMID 29698737)
- [the compound results in decreased cholesterol biosynthetic process] which results in decreased abundance of Cholesterol, in Neural Stem Cells, Cell Line, Tumor (PMID 29698737)
- [the compound results in decreased cholesterol biosynthetic process] which results in decreased abundance of Desmosterol, in Neural Stem Cells, Cell Line, Tumor (PMID 29698737)
- [the compound results in decreased cholesterol biosynthetic process] which results in decreased abundance of Desmosterol, in Cerebral Cortex (PMID 29698737)
- [the compound results in decreased cholesterol biosynthetic process] which results in decreased abundance of Desmosterol, in Serum (PMID 29698737)
- [the compound results in decreased cholesterol biosynthetic process] which results in increased abundance of 7-dehydrocholesterol, in Neural Stem Cells, Cell Line, Tumor (PMID 29698737)
- [the compound results in decreased cholesterol biosynthetic process] which results in increased abundance of 7-dehydrocholesterol, in Cerebral Cortex (PMID 29698737)
- [the compound results in decreased cholesterol biosynthetic process] which results in increased abundance of cholesta-5,7,24-trien-3 beta-ol, in Neural Stem Cells, Cell Line, Tumor (PMID 29698737)
- [the compound results in decreased cholesterol biosynthetic process] which results in increased abundance of cholesta-5,8-dien-3 beta-ol, in Cerebral Cortex (PMID 29698737)

Compound: cariprazine (MeSH C533287)
